Hexachlorocyclohexane
Drosophila melanogaster, Comparative Toxicogenomics Database, MeSH D001556

Hexachlorocyclohexane results in increased expression of mRNA:
- lncRNA:Hsromega (PMID 11673846)

Interactions in context:
- Hexachlorocyclohexane inhibits the reaction [1-(4-ethynylphenyl)-4-propyl-2,6,7-trioxabicyclo(2.2.2)octane binds to RDL protein] (PMID 7885191)
- RDL protein affects the susceptibility to Hexachlorocyclohexane (PMID 1904046)
- RDL protein mutant form results in decreased susceptibility to Hexachlorocyclohexane (PMID 7527461)
